Target: FBXO7
Organism: Homo sapiens
Identifier: Q9Y3I1
Protein name: F-box only protein 7

Regulation collected from pathway and interaction resources:
AR (Androgen receptor) regulates transcription of FBXO7 [HTRIdb; PMID 20610535]
CTCF (Transcriptional repressor CTCF) induces transcription of FBXO7 [DoRothEA-A, ORegAnno, PAZAR, DoRothEA confidence A; PMID 22951020]
FOXP3 (Forkhead box protein P3) regulates transcription of FBXO7 [HTRIdb; PMID 20554955]
PHB1 (Prohibitin 1) induces transcription of FBXO7 [GOA; PMID 26310625]
Binding partners, no direction known: CUL1 [HINT, InnateDB, SPIKE; PMID 16278047, 21145461, 26496610, 33961781, 17145710]; PSMA2 [HINT, Lit-BM-17; PMID 27497298, 33961781]; PSMA3 [HINT, IntAct; PMID 25910212, 25416956]; PSMF1 [HINT, IntAct, Lit-BM-17; PMID 18495667, 25910212, 26496610, 27497298, 33961781, 25416956, 31515488]; SKP1 [BioGRID, HINT, HPRD, InnateDB, IntAct, Lit-BM-17, SPIKE; PMID 21378169, 10531035, 10531037, 16096642, 16278047, 20596027, 22632967, 24947323, 26496610, 27497298, 33961781, 25416956, 15145941, 27705803, 16189514]

Intercellular roles and location: intracellular, transmembrane